Candidate Homo sapiens genes, from OCR of the figure and alias matching: RHOA, RHO, GAP43, AKT1, AKT2, AKT3, EIF2AK3, EPHB2, MAPK1, MAPK3, RHOD, RHOB, RHOC, TGM1

Caption: Schematic diagram of lithium chloride (LiCl) plus estradiol (E2) in 6-OHDA-induced neuronal death. 6-OHDA could induce cell apoptosis through increasing of p-Akt and p-ERK expression, decreasing p-P38, and further modulating the downstream apoptotic proteins, such as Bcl-2 and caspase-3. Our studies demonstrated that the co-treatment of LiCl and E2 could enhance neurogenesis via increasing Rho A, GAP-43, and TGase-2b protein expression. Besides, co-treatment of LiCl and E2 attenuated cell apoptosis through reversing 6-OHDA-induced downregulation of p-Akt, p-ERK and attenuating 6-OHDA-induced upregulation of p-P38 protein expression. The downstream cascade was also modulated, such as Bcl-2 and caspase-3. The 6-OHDA-induced upregulating Bcl-2 expression was reversed by the co-treatment of LiCl plus E2 and 6-OHDA-induced upregulating of caspase-3 expression was also attenuated. The neuroprotective effect of LiCl plus E2 significantly protected dopamine neurons against damage.
Paper: Neuroprotective Effects of Estradiol plus Lithium Chloride via Anti-Apoptosis and Neurogenesis Pathway in In Vitro and In Vivo Parkinson's Disease Models. Yung-Shih Lee, et al. Parkinsons Dis. 2021;2021:3064892. PMC8556090, F8
Pathway figure: Neuroprotective Effects of Estradiol plus Lithium Chloride via Anti-Apoptosis and Neurogenesis Pathway in In Vitro and In Vivo Parkinson's Disease Models
